Organism: Mus musculus

Receptors in cell-cell communication lists:
Cxcr1 (C-X-C chemokine receptor type 1): listed by NicheNet v1
Egfr (Epidermal growth factor receptor): listed by NicheNet v1; predicted
Itga4 (Integrin alpha-4): listed by NicheNet v1; predicted
Ntrk1 (High affinity nerve growth factor receptor): listed by NicheNet v1; predicted
Rpsa (Small ribosomal subunit protein uS2): listed by NicheNet v1; predicted
Sort1 (Sortilin): listed by NicheNet v1; predicted
Vcam1 (Vascular cell adhesion protein 1): listed by NicheNet v1; predicted

Ligand: Yars